EPSP synthase (At2g45300, UniProt P05466)

Organism: Arabidopsis thaliana
EC: 2.5.1.19

Reactions catalysed:
shikimate 3-phosphate + Phosphoenolpyruvic acid => EPSP + Phosphate

Function:
5-enolpyruvylshikimate-3-phosphate (EPSP) synthase is an enzyme in the chloroplast that catalyzes the sixth chemical reaction in the shikimate pathway which converts shikimate-3-phosphate and phosphoenolpyruvate to 5-enolpyruvylshikimate-3-phosphate (EPSP) (Wikipedia). In Arabidopsis thaliana, EPSP synthase is encoded by one functional gene (At2g45300) and one putative gene (F27K7.11).